C1x-C2x:*-*:C1y+C5x-C2x+C5x; C1y-C2x:O1a-*:C1x+C1y-C2x+C1y
KEGG reaction class RC00749 (atom-type changes at the reaction centre, the different atoms and the matched atoms)

[Substrate-product pairs]
  Prostaglandin E2 / Prostaglandin A2
  Prostaglandin D2 / Prostaglandin J2

[Reactions]
  Prostaglandin E2 <=> Prostaglandin A2 + H2O (R02583)
  Prostaglandin D2 <=> Prostaglandin J2 + H2O (R02801)

[Pathways]
  Arachidonic acid metabolism (rn00590)
  Metabolic pathways (rn01100)
